oxidative phosphorylation in Arabidopsis thaliana
Subsystem of OptFlux repository model Arabidopsis_core_model, a genome-scale metabolic model of Arabidopsis thaliana. It holds 4 reactions and 66 genes.

1. NADH dehydrogenase (Q), EC 1.6.5.3
   5 H+, proton [mitochondrion] + NADH [mitochondrion] + Ubiquinone [mitochondrion] -> NAD+ [mitochondrion] + Ubiquinol [mitochondrion] + 4 H+, proton [intermembraneSpace]
   Genes: (ATMG01275 or ATMG01120 or ATMG00516) and (ATMG00285 or ATMG01320) and ATMG00990 and (nad4 or nad4L) and (ATMG00513 or ATMG00665 or ATMG00060) and nad6 and nad7 and ATMG00070 and EMB1467 and AT5G11770 (AT1G79010 or AT1G16700) and CI51 and AT4G02580

2. ATP synthase, EC 3.6.3.14
   ADP [mitochondrion] + Orthophosphate [mitochondrion] + 4 H+, proton [intermembraneSpace] <-> 3 H+, proton [mitochondrion] + H2O, water [mitochondrion] + ATP [mitochondrion]
   Genes: 3*(atp1) and 3*(AT5G08670 or AT5G08690 or AT5G08680) and ATP3 and (ATP5 or AT5G47030) and AT1G51650 and (ATMG00410 or ATMG01170) and 2*(ATMG00640 or ATMG00480) and 12*(ATMG01080 or AT2G07671) and ATPQ

3. Cytc reductase, EC 1.10.2.2
   2 H+, proton [mitochondrion] + Ubiquinol [mitochondrion] + 2 Oxidized cytochrome c [mitochondrion] -> Ubiquinone [mitochondrion] + 4 H+, proton [intermembraneSpace] + 2 Reduced cytochrome c [mitochondrion]
   Genes: (AT1G51980 or MPPalpha) and MPPBETA and (AT2G07727 or ATMG00220) and (AT3G27240 or AT5G40810) and (AT5G13440 or AT5G13430) and (AT2G01090 or AT1G15120) and (AT4G32470 or AT5G25450) and (AT3G10860 or AT5G05370) and AT3G52730

4. Cytc oxidase, EC 1.9.3.1
   8 H+, proton [mitochondrion] + 4 Reduced cytochrome c [mitochondrion] + O2, oxygen [mitochondrion] -> 2 H2O, water [mitochondrion] + 4 H+, proton [intermembraneSpace] + 4 Oxidized cytochrome c [mitochondrion]
   Genes: cox1 and cox2 and ATMG00730 and (AT3G15640 or AT1G80230) and (AT2G47380 or AT3G62400 or AT5G61310) and AT4G37380 and (COX6B or AT5G57815 or AT4G28060)